secreted enzyme
Organism: Homo sapiens
Source: OmniPath, functional category of intercellular communication

Members (153):
1. ADAM15, ADAMTS1, ADAMTS10, ADAMTS12, ADAMTS13, ADAMTS14, ADAMTS15, ADAMTS16, ADAMTS17, ADAMTS18, ADAMTS19, ADAMTS2, ADAMTS20, ADAMTS3, ADAMTS4, ADAMTS5, ADAMTS6, ADAMTS7, ADAMTS8, ADAMTS9, ADAMTSL1, ADAMTSL2, ADAMTSL3, ADAMTSL4, ADAMTSL5, AEBP1, AZU1, BTD, CEMIP, CFD, CFI, CMA1, CPA1, CPA2, CPA4, CPA5, CPA6, CPB1, CPB2, CPE, CPN1, CPN2, CPQ, CPXM1, CPXM2, CPZ, CTSD, CTSG, CTSK, CTSL
2. CTSS, ELANE, ENDOU, GPX3, GPX6, GZMA, GZMB, GZMH, GZMK, GZMM, HHIPL1, HPSE, HPSE2, HTRA1, HYAL1, HYAL3, IDE, KLK11, KLK4, KLK6, KLK7, KLK8, LOXL2, LOXL3, LOXL4, MASP1, MMP1, MMP10, MMP11, MMP12, MMP13, MMP16, MMP17, MMP19, MMP2, MMP20, MMP21, MMP25, MMP26, MMP27, MMP28, MMP3, MMP7, MMP8, MMP9, PAPLN, PEPD, PLA1A, PLA2G10, PLA2G12A
3. PLA2G12B, PLA2G15, PLA2G1B, PLA2G2A, PLA2G2C, PLA2G2D, PLA2G2E, PLA2G2F, PLA2G3, PLA2G5, PLA2G7, PON1, PON2, PON3, PRSS1, PRSS12, PRSS2, PRSS22, PRSS23, PRSS27, PRSS29P, PRSS3, PRSS33, PRSS35, PRSS36, PRSS37, PRSS38, PRSS45P, PRSS46P, PRSS47P, PRSS48, PRSS53, PRSS54, PRSS56, PRSS57, PRSS58, PRSS8, PRTN3, RNASE1, RNASE10, RNASE11, RNASE12, RNASE13, RNASE3, RNASE4, RNASE6, RNASE7, RNASE8, RNASE9, RNPEP
4. SCPEP1, SELENOP, THSD4